Category: Collectins
Organism: Homo sapiens
Source: HGNC, mainclass

Members (7):
- COLEC10, COLEC11, COLEC12, MBL2, SFTPA1, SFTPA2, SFTPD